MNXR184386: acetylesterase

Reaction: H(+) + acetate + (Z)-octadec-11-enol = (Z)-octadec-11-enyl acetate + H2O
Mass and charge balanced.
Compounds:
- H(+) (MNXM1; mnx:PROTON), H, charge 1, SMILES [H+]
- acetate (MNXM26; chebi:30089), C2H3O2, charge -1, SMILES CC(=O)[O-]
- (Z)-octadec-11-enol (MNXM31945; chebi:50405), C18H36O, charge 0, SMILES CCCCCC/C=C\CCCCCCCCCCO
- (Z)-octadec-11-enyl acetate (MNXM31946; chebi:46274), C20H38O2, charge 0, SMILES CCCCCC/C=C\CCCCCCCCCCOC(C)=O
- H2O (WATER; mnx:WATER), H2O, charge 0, SMILES [H]O[H]
EC numbers: 3.1.1.6 (acetylesterase)

The same reaction in each source database:
- MetaCyc RXN-19416: cis-vaccenyl acetate + H2O => cis-vaccenyl alcohol + acetate + H+
- ModelSEED rxn42050: H2O + acetyl (11Z)-octadec-11-enoate = Acetate + H+ + (11Z)-octadec-11-en-1-ol
